# extracellular side
Organism: Homo sapiens
Source: Ramilowski location, location

Members (25):
ADA, ATP5F1A, C1QBP, CLCA1, CNTN1, COMT, CPAMD8, FRAS1, FREM2, GPC1, LRP1, MMP15, MMP16, MMP17, MMP25, MR1, MUC21, NTNG1, NTNG2, OTOA, SEMA7A, SORT1, TECTA, TECTB, TP53I13